A mathematical model (Rattus rattus)


Species
- M_11 [plasma ROH]: symbol M_11; initial 0; CHEBI:50211
- M_21 [plasma RE]: symbol M_21; initial 0; CHEBI:50211
- M_2 [plasma non-physiological]: symbol M_2; initial 0; CHEBI:50211
- M_3 [liver ROH]: symbol M_3; initial 0; CHEBI:50211
- M_5 [liver RE]: symbol M_5; initial 0; CHEBI:50211
- M_13 [kidney ROH]: symbol M_13; initial 0; CHEBI:50211
- M_14 [kidney RE]: symbol M_14; initial 0; CHEBI:50211
- M_16 [carcass ROH]: symbol M_16; initial 0; CHEBI:50211
- M_17 [carcass RE]: symbol M_17; initial 0; CHEBI:50211
- M_11^* [plasma ROH tracer]: symbol M_11_0; initial 0.79; CHEBI:50211
- M_21^* [plasma RE tracer]: symbol M_21_0; initial 0.0014; CHEBI:50211
- M_2^* [plasma non-physiological tracer]: symbol M_2_0; initial 0.2086; CHEBI:50211
- M_3^* [liver ROH tracer]: symbol M_3_0; initial 0; CHEBI:50211
- M_5^* [liver RE tracer]: symbol M_5_0; initial 0; CHEBI:50211
- M_13^* [kidney ROH tracer]: symbol M_13_0; initial 0; CHEBI:50211
- M_14^* [kidney RE tracer]: symbol M_14_0; initial 0; CHEBI:50211
- M_16^* [carcass ROH tracer]: symbol M_16_0; initial 0; CHEBI:50211
- M_17^* [carcass RE tracer]: symbol M_17_0; initial 0; CHEBI:50211

Reactions
1. u_3: (nothing) => M_3 [liver ROH]
   rate = U_3
2. l_21_11: M_11 [plasma ROH] => M_21 [plasma RE]
   rate = L_21_11 * M_11
3. l_5_3: M_3 [liver ROH] => M_5 [liver RE]
   rate = L_5_3 * M_3
4. l_3_5: M_5 [liver RE] => M_3 [liver ROH]
   rate = L_3_5 * M_5
5. l_14_13: M_13 [kidney ROH] => M_14 [kidney RE]
   rate = L_14_13 * M_13
6. l_13_14: M_14 [kidney RE] => M_13 [kidney ROH]
   rate = L_13_14 * M_14
7. l_17_16: M_16 [carcass ROH] => M_17 [carcass RE]
   rate = L_17_16 * M_16
8. l_16_17: M_17 [carcass RE] => M_16 [carcass ROH]
   rate = L_16_17 * M_17
9. l_3_11: M_11 [plasma ROH] => M_3 [liver ROH]
   rate = L_3_11 * M_11
10. l_11_3: M_3 [liver ROH] => M_11 [plasma ROH]
   rate = L_11_3 * M_3
11. l_13_11: M_11 [plasma ROH] => M_13 [kidney ROH]
   rate = L_13_11 * M_11
12. l_11_13: M_13 [kidney ROH] => M_11 [plasma ROH]
   rate = L_11_13 * M_13
13. l_16_11: M_11 [plasma ROH] => M_16 [carcass ROH]
   rate = L_16_11 * M_11
14. l_11_16: M_16 [carcass ROH] => M_11 [plasma ROH]
   rate = L_11_16 * M_16
15. l_21_14: M_14 [kidney RE] => M_21 [plasma RE]
   rate = L_21_14 * M_14
16. l_3_21: M_21 [plasma RE] => M_3 [liver ROH]
   rate = L_3_21 * M_21
17. w_3: M_3 [liver ROH] => (nothing)
   rate = W_3 * M_3
18. w_13: M_13 [kidney ROH] => (nothing)
   rate = W_13 * M_13
19. w_16: M_16 [carcass ROH] => (nothing)
   rate = W_16 * M_16
20. w_2: M_2 [plasma non-physiological] => (nothing)
   rate = W_2 * M_2
21. l_21_11_0: M_11^* [plasma ROH tracer] => M_21^* [plasma RE tracer]
   rate = L_21_11 * M_11_0
22. l_5_3_0: M_3^* [liver ROH tracer] => M_5^* [liver RE tracer]
   rate = L_5_3 * M_3_0
23. l_3_5_0: M_5^* [liver RE tracer] => M_3^* [liver ROH tracer]
   rate = L_3_5 * M_5_0
24. l_14_13_0: M_13^* [kidney ROH tracer] => M_14^* [kidney RE tracer]
   rate = L_14_13 * M_13_0
25. l_13_14_0: M_14^* [kidney RE tracer] => M_13^* [kidney ROH tracer]
   rate = L_13_14 * M_14_0
26. l_17_16_0: M_16^* [carcass ROH tracer] => M_17^* [carcass RE tracer]
   rate = L_17_16 * M_16_0
27. l_16_17_0: M_17^* [carcass RE tracer] => M_16^* [carcass ROH tracer]
   rate = L_16_17 * M_17_0
28. l_3_11_0: M_11^* [plasma ROH tracer] => M_3^* [liver ROH tracer]
   rate = L_3_11 * M_11_0
29. l_11_3_0: M_3^* [liver ROH tracer] => M_11^* [plasma ROH tracer]
   rate = L_11_3 * M_3_0
30. l_13_11_0: M_11^* [plasma ROH tracer] => M_13^* [kidney ROH tracer]
   rate = L_13_11 * M_11_0
31. l_11_13_0: M_13^* [kidney ROH tracer] => M_11^* [plasma ROH tracer]
   rate = L_11_13 * M_13_0
32. l_16_11_0: M_11^* [plasma ROH tracer] => M_16^* [carcass ROH tracer]
   rate = L_16_11 * M_11_0
33. l_11_16_0: M_16^* [carcass ROH tracer] => M_11^* [plasma ROH tracer]
   rate = L_11_16 * M_16_0
34. l_21_14_0: M_14^* [kidney RE tracer] => M_21^* [plasma RE tracer]
   rate = L_21_14 * M_14_0
35. l_3_21_0: M_21^* [plasma RE tracer] => M_3^* [liver ROH tracer]
   rate = L_3_21 * M_21_0
36. w_3_0: M_3^* [liver ROH tracer] => (nothing)
   rate = W_3 * M_3_0
37. w_13_0: M_13^* [kidney ROH tracer] => (nothing)
   rate = W_13 * M_13_0
38. w_16_0: M_16^* [carcass ROH tracer] => (nothing)
   rate = W_16 * M_16_0
39. w_2_0: M_2^* [plasma non-physiological tracer] => (nothing)
   rate = W_2 * M_2_0

Rules and equations
- T_11 = M_11 / U_3
- T_21 = M_21 / U_3
- T_2 = M_2 / U_3
- T_3 = M_3 / U_3
- T_5 = M_5 / U_3
- T_13 = M_13 / U_3
- T_14 = M_14 / U_3
- T_16 = M_16 / U_3
- T_17 = M_17 / U_3
- T = T_11 + T_21 + T_2 + T_3 + T_5 + T_13 + T_14 + T_16 + T_17

Parameters
U_3 = 24.1259 nmol per day; L_21_11 = 0.031 per day; L_5_3 = 14 per day; L_3_5 = 0.34 per day; L_14_13 = 0.45 per day; L_13_14 = 0.11 per day; L_17_16 = 0.45 per day; L_16_17 = 0.11 per day; L_3_11 = 6.06 per day; L_11_3 = 27.8 per day; L_13_11 = 0.86 per day; L_11_13 = 2.92 per day
L_16_11 = 5.8 per day; L_11_16 = 2.92 per day; L_21_14 = 0.22 per day; L_3_21 = 4.67 per day; W_3 = 0.46 per day; W_13 = 0.46 per day; W_16 = 0.46 per day; W_2 = 0.46 per day; t_11 day; t_21 day; t_2 day; t_3 day
t_5 day; t_13 day; t_14 day; t_16 day; t_17 day

Initial assignments
- t_11 = 1 / (L_21_11 + L_3_11 + L_13_11 + L_16_11)
- t_21 = 1 / L_3_21
- t_2 = 1 / W_2
- t_3 = 1 / (L_5_3 + L_11_3 + W_3)
- t_5 = 1 / L_3_5
- t_13 = 1 / (L_14_13 + L_11_13 + W_13)
- t_14 = 1 / (L_13_14 + L_21_14)
- t_16 = 1 / (L_17_16 + L_11_16 + W_16)
- t_17 = 1 / L_16_17

This is Green1985 - whole-body vitamin A metabolism in rats (BioModels MODEL2311220001).

Organism: Rattus rattus
Publication: PMID 4040952, doi:10.1016/s0022-2275(20)34310-8
Annotated as: GO:0006776

"A multicompartmental model of vitamin A kinetics in rats with marginal liver vitamin A stores" by Mike Green and friends (1985)
μg was converted to nmol using the molecular weight of retinol: 286 g/mol